An enzyme

The enzyme described above: Transferred to 3.4.21.9
EC 3.4.4.8
Class: Hydrolases > Acting on peptide bonds (peptidases) > Peptidyl peptide hydrolases (deleted sub-subclass)

## Comment
  Transferred entry: enteropeptidase. Now EC 3.4.21.9, enteropeptidase

## History
  EC 3.4.4.8 created 1961, deleted 1972
